GLB1 (Homo sapiens): relations recorded in Recon X
Pathway Commons derived these pairs by rule from the database's reactions. Any PMIDs belong to those reactions, and may not test the pair.

GLB1 catalyses a step that follows the step catalysed by ARSA [PMID 39554, 1755850, 1794986, 1953646, 2111707, 2562955 and 7 more]; GALNS [PMID 39554, 1755850, 1794986, 1953646, 2111707, 3143362 and 6 more]; GUSB [PMID 39554, 1755850, 1794986, 1907800, 1928092, 1953646 and 16 more]; HEXA [PMID 39554, 1755850, 1794986, 1953646, 2111707, 3143362 and 10 more]; HEXB [PMID 39554, 1755850, 1794986, 1953646, 2111707, 3143362 and 10 more]; NEU1 [PMID 39554, 1755850, 1794986, 1953646, 2111707, 3143362 and 6 more]; SGSH [PMID 39554, 1755850, 1794986, 1953646, 2111707, 3143362 and 9 more]; SPHK2 [PMID 2061324, 5432798, 10751414, 11018465]; STS [PMID 39554, 1606923, 1755850, 1794986, 1953646, 2111707 and 10 more].
GLB1 catalyses a step that precedes the step catalysed by ALDH1A3 [PMID 2061324, 5432798, 5498429, 11018465]; ALDH3A1 [PMID 2061324, 5432798, 5498429, 11018465]; ALDH3B1 [PMID 2061324, 5432798, 5498429, 11018465]; ALDH3B2 [PMID 2061324, 5432798, 5498429, 11018465]; GALC [PMID 39554, 1755850, 1794986, 1953646, 2111707, 3143362 and 7 more]; GBA1 [PMID 39554, 1755850, 1794986, 1953646, 2111707, 3143362 and 8 more]; HEXA [PMID 39554, 1755850, 1794986, 1953646, 2111707, 3143362 and 10 more]; HEXB [PMID 39554, 1755850, 1794986, 1953646, 2111707, 3143362 and 10 more]; PCYT2 [PMID 2061324, 5432798, 11018465]; PHOSPHO1 [PMID 2061324, 5432798, 11018465, 15175005]; SLC17A5 [PMID 39554, 1634229, 1755850, 1756715, 1794986, 1953646 and 19 more]; STS [PMID 39554, 1606923, 1755850, 1794986, 1953646, 2111707 and 10 more].
GLB1 controls consumption of lactose [PMID 39554, 1755850, 1794986, 1953646, 2111707, 3143362 and 6 more]; sphingosine 1-phosphate(1-) [PMID 2061324, 5432798, 11018465]; sulfate [PMID 39554, 1755850, 1794986, 1953646, 2111707, 3143362 and 6 more].
GLB1 controls production of D-galactopyranose [PMID 39554, 1755850, 1794986, 1953646, 2111707, 3143362 and 6 more]; D-glucopyranose [PMID 39554, 1755850, 1794986, 1953646, 2111707, 3143362 and 6 more]; D-glucosyl-N-acylsphingosine [PMID 39554, 1755850, 1794986, 1953646, 2111707, 3143362 and 6 more]; Hexadecenal [PMID 2061324, 5432798, 11018465]; N-acetylneuraminate [PMID 39554, 1634229, 1755850, 1756715, 1794986, 1953646 and 14 more]; O-phosphonatoethanaminium(1-) [PMID 2061324, 5432798, 11018465]; sulfate [PMID 39554, 1755850, 1794986, 1953646, 2111707, 3143362 and 6 more].
GLB1 is in a complex with CTSA [PMID 8910459]; GALNS [PMID 8910459]; NEU1 [PMID 8910459].